Possible Homo sapiens genes, matched automatically to the figure's text: SRR, NFATC1, NFATC4, NFATC3, NFATC2, REL, DYRK1A

Caption: (A) Crz1 enters the nucleus in short stochastic bursts lasting about 2 min after undergoing dephosphorylation in the cytoplasm by the calcium-activated phosphatase calcineurin (Cn) (, ). The mechanism through which Crz1 exits the nucleus is not clear. (B) NFATc proteins are similar to Crz1 in that they are dephosphorylated by calcineurin on similar motifs and enter the nucleus, where they combine with other proteins to form complexes on the regulatory regions of target genes (). The SRR is the serine-rich region, which is multiply phosphorylated. (C) Feedback loops in the calcineurin/NFAT signaling pathway predict oscillation with certain parameters (such as concentrations of the proteins) of the pathway that might be achieved in specific tissues. k, reaction constant. Occ refers to occluded or inactive state for calcineurin. (D) NFAT target genes are activated in a stochastic manner with the probability of being in the on state determined by time after stimulation with Ca2+ ().
Paper: Bursting into the Nucleus. Gerald R. Crabtree, et al. Sci Signal. ;1(51):pe54-pe54. PMC2713346, Fig. 1
Pathway figure: Crz1 enters the nucleus in short stochastic bursts lasting about 2 min after undergoing dephosphorylation in the cytoplasm by the calcium-activated phosphatase calcineurin (Cn) (, )
